Organism: Homo sapiens

Subunits:
Syntaxin-6 (STX6, UniProt O43752). Involved in intracellular vesicle trafficking.
Vesicle-associated membrane protein 3 (VAMP3, UniProt Q15836). SNARE involved in vesicular transport from the late endosomes to the trans-Golgi network.
Vesicle transport through interaction with t-SNAREs homolog 1A (VTI1A, UniProt Q96AJ9). V-SNARE that mediates vesicle transport pathways through interactions with t-SNAREs on the target membrane. These interactions are proposed to mediate aspects of the specificity of vesicle trafficking and to promote fusion of the lipid bilayers. Involved in vesicular transport from the late endosomes to the trans-Golgi network. Along with VAMP7, involved in an non-conventional RAB1-dependent traffic route to the cell surface used by KCNIP1 and KCND2. May be involved in increased cytokine secretion associated with cellular senescence.

Enzyme or complex: SNARE complex (VAMP3, STX6, VTI1A)